Organism: Pseudomonas aeruginosa PAO1
Location: Cytoplasmic
General function: histidine catabolic process
Specific function: hydrolase activity, hydrolase activity, acting on carbon-nitrogen (but not peptide) bonds, formimidoylglutamate deiminase activity

Gene Ontology
Function: hydrolase activity; hydrolase activity, acting on carbon-nitrogen (but not peptide) bonds; formimidoylglutamate deiminase activity
Process: histidine catabolic process

Protein: conserved hypothetical protein (PA5106)